UDP-GlcNAc:undecaprenyl-phosphate/decaprenyl-phosphate GlcNAc-1-phosphate transferase
KEGG ortholog K02851
Symbol: wecA, tagO, rfe
EC: 2.7.8.33, 2.7.8.35

Reactions catalysed:
* UDP-N-acetyl-alpha-D-glucosamine + di-trans,poly-cis-Undecaprenyl phosphate <=> N-Acetyl-D-glucosaminyldiphosphoundecaprenol + UMP (R08856)
* UDP-N-acetyl-alpha-D-glucosamine + Decaprenol phosphate <=> UMP + N-Acetyl-alpha-D-glucosaminyl-diphospho-trans,octacis-decaprenol (R10137)
* UDP-N-acetyl-D-glucosamine + Decaprenol phosphate <=> UMP + GlcNAc-pyrophosphoryldecaprenol (R12075)
* UDP-N-acetyl-D-glucosamine + di-trans,poly-cis-Undecaprenyl phosphate <=> N-Acetyl-alpha-D-glucosaminyl-diphospho-ditrans,octacis-undecaprenol + UMP (R12859)

Pathways:
* O-Antigen repeat unit biosynthesis (map00542)
* Exopolysaccharide biosynthesis (map00543)
* Teichoic acid biosynthesis (map00552)
* Arabinogalactan biosynthesis - Mycobacterium (map00572)
* Metabolic pathways (map01100)

Modules:
* Galactofuranan biosynthesis, decaprenyl phosphate + UDP-GlcNAc (+ dTDP-Rha/UDP-Galf) => GL-5 (M00888)

Functional classification:
* KEGG Orthology (KO) > Brite Hierarchies > Protein families: metabolism > Glycosyltransferases
* KEGG Orthology (KO) > Brite Hierarchies > Protein families: metabolism > Lipopolysaccharide biosynthesis proteins
* Enzymes > 2. Transferases > 2.7  Transferring phosphorus-containing groups > 2.7.8  Transferases for other substituted phosphate groups > 2.7.8.33  UDP-N-acetylglucosamine---undecaprenyl-phosphate N-acetylglucosaminephosphotransferase
* Enzymes > 2. Transferases > 2.7  Transferring phosphorus-containing groups > 2.7.8  Transferases for other substituted phosphate groups > 2.7.8.35  UDP-N-acetylglucosamine---decaprenyl-phosphate N-acetylglucosaminephosphotransferase
* Glycosyltransferases > Polysaccharide > Bacterial polysaccharide (excluding LPS)
* Lipopolysaccharide biosynthesis proteins > O-antigen repeat unit
* Glycosyltransferase reactions [br08203.html] > N-Acetylglucosaminyltransferase reactions

Genes in model organisms:
* Escherichia coli K-12 MG1655: rfe
* Bacillus subtilis subsp. subtilis 168: tagO
* Mycobacterium tuberculosis H37Rv: rfe
* Synechocystis sp. PCC 6803: lim

Cross-references:
* COG: COG0472
* GO: 0036380

References:
* Lehrer J et al. Functional characterization and membrane topology of Escherichia coli WecA, a sugar-phosphate transferase initiating the biosynthesis of enterobacterial common antigen and O-antigen lipopolysaccharide. J Bacteriol 189:2618-28 (2007) PMID:17237164 [EC:2.7.8.33]
* Jin Y et al. Mycobacterium tuberculosis Rv1302 and Mycobacterium smegmatis MSMEG_4947 have WecA function and MSMEG_4947 is required for the growth of M. smegmatis. FEMS Microbiol Lett 310:54-61 (2010) PMID:20637039 [EC:2.7.8.35]
